Relations of Homo sapiens ID4 in Comparative Toxicogenomics Database, through Pathway Commons
This database curates links between chemicals and genes. Its gene-to-gene pairs are inferred by rule, often only because both genes are linked to the same chemical, so the cited papers may not show a direct effect.

ID4 has its expression controlled by ESR2 [PMID 19059307]; NOG [PMID 27188386].
ID4 is affected by 17beta-estradiol [PMID 20660070]; 17beta-hydroxy-5alpha-androstan-3-one [PMID 16541417]; 2,2',5,5'-tetrachlorobiphenyl [PMID 36804509]; 2,3,7,8-tetrachlorodibenzodioxine [PMID 18691609, 19490992, 19933214, 21215274, 21296121, 21724226 and 1 more]; 5-aza-2'-deoxycytidine [PMID 16367923]; Arsenic Trioxide [PMID 21223739]; CGP 52608 [PMID 28238834]; FR900359 [PMID 37730182]; N-methyl-4-phenylpyridinium [PMID 24810058]; Zinc deficiency [PMID 18593933]; acrylamide [PMID 32763439]; aflatoxin B1 [PMID 27153756]; amphotericin B [PMID 28534445]; aristolochic acid A [PMID 33212167]; avobenzone [PMID 31016361]; belinostat [PMID 26272509, 27188386]; benzo[a]pyrene [PMID 21569818, 21839799, 27901495, 34015484, 35870112]; cadmium dichloride [PMID 26472689, 33453195]; cobalt dichloride [PMID 19376846, 24386269]; copper(II) sulfate [PMID 19549813]; cyclosporin A [PMID 27989131]; diethylstilbestrol [PMID 36621641]; dorsomorphin [PMID 27188386]; doxorubicin [PMID 29803840]; formaldehyde [PMID 20655997].
ID4 is affected by genistein [PMID 22228119]; hydroquinone [PMID 31256213]; ketoconazole [PMID 36621641]; nickel atom [PMID 24768652]; nickel sulfate [PMID 22714537]; panobinostat [PMID 26272509, 27188386]; paracetamol [PMID 26690555]; phenylmercury acetate [PMID 26272509, 27188386]; progesterone [PMID 20660070, 20864642]; raloxifene hydrochloride [PMID 19059307]; silicon dioxide [PMID 28425640]; sodium arsenite [PMID 22714537]; succimer [PMID 25522732]; sunitinib [PMID 31533062]; tamoxifen [PMID 19059307]; torcetrapib [PMID 23228038]; trichostatin A [PMID 24935251]; valproic acid [PMID 23179753, 24383497, 24935251, 25192806, 25979313, 26272509 and 3 more]; zoledronic acid [PMID 24714768].
ID4 is in a complex with RORA.